Relations of Homo sapiens DGKA in PathBank, through Pathway Commons
These relations were computed from reaction records, so a cited paper may support only one of the underlying steps.

DGKA catalyses a step that follows the step catalysed by LPL [PMID 1969408].